Automatic matches of the figure's words to Homo sapiens gene names (unchecked): BAX, ATF4, EIF2A

Caption: Both in vitro and in vivo, CEACAM1 induces mitochondrial translocation of Bax and mitochondria dysfunction with consequent activation of the cytochrome C-caspase-3 apoptotic signaling pathway, which promotes hypoxia-induced apoptosis and of post-infarction cardiac remodeling. In addition, CEACAM1 promotes hypoxia-induced cardiomyocyte apoptosis through GRP78 and CHOP pathway.
Paper: Loss of CEACAM1, a Tumor-Associated Factor, Attenuates Post-infarction Cardiac Remodeling by Inhibiting Apoptosis. Yan Wang, et al. Sci Rep. 2016;6:21972. PMC4766464, F9
Pathway figure: Loss of CEACAM1, a Tumor-Associated Factor, Attenuates Post-infarction Cardiac Remodeling by Inhibiting Apoptosis
